Class: enzyme

Members:
- p21 (RAC1) activated kinase 4: PAK4 (p21 (RAC1) activated kinase 4)
- p21 (RAC1) activated kinase 5: PAK5 (p21 (RAC1) activated kinase 5)
- p21 (RAC1) activated kinase 6: PAK6 (p21 (RAC1) activated kinase 6)

Target family: PAKB subfamily